Reaction catalysed:
- Cleavage of 2-Val-|-Asn-3, 4-Gln-|-His-5, 6-Leu-|-Cys-7, 10-His-|-Leu-11, 14-Ala-|-Leu-15 and 16-Tyr-|-Leu-17 bonds in insulin B chain

This is EC 3.4.24.45, atrolysin F.
Other names: Crotalus atrox metalloendopeptidase f; hemorrhagic toxin f
Class: Hydrolases (EC 3.-.-.-) > Acting on peptide bonds (peptidases) (EC 3.4.-.-) > Metalloendopeptidases (EC 3.4.24.-)
Comments:
- Hemorrhagic endopeptidase from the venom of the western diamondback rattlesnake (Crotalus atrox).
- Digests the gamma chain of fibrinogen.
- Belongs to peptidase family M12B.
